RHEA:86567: (S)-lactate + ATP = (2S)-2-phospholactate + ADP + H(+)

Left side:
- (S)-lactate: CHEBI:16651; formula C3H5O3, charge -1; SMILES C[C@H](O)C(=O)[O-]
- ATP [ATP(4−)]: CHEBI:30616; formula C10H12N5O13P3, charge -4; SMILES Nc1ncnc2c1ncn2[C@@H]1O[C@H](COP(=O)([O-])OP(=O)([O-])OP(=O)([O-])[O-])[C@@H](O)[C@H]1O
Right side:
- (2S)-2-phospholactate [2-phosphonato-L-lactate(3−)]: CHEBI:59906; formula C3H4O6P, charge -3; SMILES C[C@H](OP(=O)([O-])[O-])C(=O)[O-]
- ADP [ADP(3−)]: CHEBI:456216; formula C10H12N5O10P2, charge -3; SMILES Nc1ncnc2c1ncn2[C@@H]1O[C@H](COP(=O)([O-])OP(=O)([O-])[O-])[C@@H](O)[C@H]1O
- H(+) [hydron]: CHEBI:15378; formula H, charge 1; SMILES [H+]
Reaction SMILES (left to right): C[C@H](O)C(=O)[O-].NC1=NC=NC2=C1N=CN2[C@@H]1O[C@H](COP(=O)([O-])OP(=O)([O-])OP(=O)([O-])[O-])[C@@H](O)[C@H]1O>>C[C@H](OP(=O)([O-])[O-])C(=O)[O-].NC1=NC=NC2=C1N=CN2[C@@H]1O[C@H](COP(=O)([O-])OP(=O)([O-])[O-])[C@@H](O)[C@H]1O.[H+]
Status: approved, chemically balanced.

Enzymes curated in Swiss-Prot (4 proteins, 4 organisms):
- Homo sapiens (Human): PKLR, Pyruvate kinase PKLR (P30613; experimental; PMID:27294321)
- Canis lupus familiaris (Dog) (Canis familiaris): PKLR, Pyruvate kinase PKLR (Q29536; by similarity)
- Mus musculus (Mouse): Pklr, Pyruvate kinase PKLR (P53657; by similarity)
- Rattus norvegicus (Rat): Pklr, Pyruvate kinase PKLR (P12928; by similarity)

Literature: PMID:27294321, PMID:6696434
